Organism: Oryctolagus cuniculus
Source: CORUM
Cell line: liver
Purification: cosedimentation through density gradients
Reference: PMID 9482852

Subunits (3):
- ARCN1 (archain 1 coat protein complex I subunit delta): Coatomer subunit delta
- ARF1 (ARF GTPase 1): ADP-ribosylation factor 1
- COPB1 (coat protein complex I subunit beta 1): Coatomer subunit beta

Complex: Arf1-beta/delta-coat protein subcomplex
After dissociation/reassociation of the coatomer with DMMA the authors isolated a subcomplex of coatomer consisting of beta- and delta-COPs that is able to bind to Golgi membranes in an ARF1- and GTP-dependent manner. Since the proteins from rabbit were not available in the UniProt database at the time of annotation, the orthologous proteins from mouse were used.
Functions: protein transport; protein transporter activity; membrane budding; vesicle organization; transport vesicle; Golgi apparatus
